MNXR173606: L-glutamate:[acyl-carrier protein] ligase (ADP-forming)

Reaction: ATP (MNXM3) + ACP (MNXM740696) + L-glutamate (MNXM741173) = ADP (MNXM40333) + gamma-L-Glutamyl-ACP (MNXM727094) + phosphate (MNXM9)
Not balanced or not checked.
Compounds:
- ATP (MNXM3; chebi:30616), C10H12N5O13P3, charge -4, SMILES NC1=NC=NC2=C1N=CN2[C@@H]1O[C@H](COP(=O)([O-])OP(=O)([O-])OP(=O)([O-])[O-])[C@@H](O)[C@H]1O
- ACP (MNXM740696; seedM:cpd11493)
- L-glutamate (MNXM741173; chebi:29985), C5H8NO4, charge -1, SMILES [NH3+][C@@H](CCC(=O)[O-])C(=O)[O-]
- ADP (MNXM40333; chebi:456216), C10H12N5O10P2, charge -3, SMILES NC1=NC=NC2=C1N=CN2[C@@H]1O[C@H](COP(=O)([O-])OP(=O)([O-])[O-])[C@@H](O)[C@H]1O
- gamma-L-Glutamyl-ACP (MNXM727094; seedM:cpd17990), C5H8NO3S*, charge 0, SMILES [*]SC(=O)CC[C@H]([NH3+])C(=O)[O-]
- phosphate (MNXM9; chebi:43474), HO4P, charge -2, SMILES [H]OP(=O)([O-])[O-]
EC numbers: 6.2.1.-; 6.2.1.39 ([butirosin acyl-carrier protein]--L-glutamate ligase)

The same reaction in each source database:
- ModelSEED rxn15859 (L-glutamate:[acyl-carrier protein] ligase (ADP-forming); R08905): ATP + L-Glutamate + ACP = ADP + Phosphate + gamma-L-Glutamyl-ACP
